Indicumenone
KEGG compound C17612

Properties:
* Formula: C15H24O3
* Exact mass: 252.1725
* Mol weight: 252.35

Cross-references:
* PubChem: 96023957
* ChEBI: 81218
* KNApSAcK: C00034860
* NIKKAJI: J2.308.881I
